# Il2
Organism: Mus musculus
Protein name: Interleukin-2

Receptors in cell-cell communication lists:
Il2ra (Interleukin-2 receptor subunit alpha): listed by Baccin 2020, Cain 2020, CellTalkDB, ConnectomeDB2025, NicheNet v1, OmniPath ligrecextra, Skelly 2018, Yuzwa 2016; inferred from the human pair; stimulation; Interleukin; secreted ligand; curators' verdict: correct; PMID 26511507, 16574670, 1500859, 2487683, 3108674, 8894436, 15265897, 6815536, 1993646, 15933202, 3095922, 8580082, 1940342, 16477002, 15178252, 8960125, 3116143, 17032757, 35631447, 36459543, 8260650, 16293754, 12649439
Il2rb (Interleukin-2 receptor subunit beta): listed by Baccin 2020, Cain 2020, CellTalkDB, ConnectomeDB2025, NicheNet v1, OmniPath ligrecextra, Skelly 2018, Yuzwa 2016; inferred from the human pair; stimulation; Interleukin; secreted ligand; curators' verdict: correct; PMID 10662798, 16574670, 11035066, 2487683, 3108674, 8049354, 3095922, 3098894, 8568232, 15265897, 1940342, 16477002, 15178252, 22446627, 3116143, 8260650, 28405498, 8006584, 16293754, 15933202
Il2rg (Cytokine receptor common subunit gamma): listed by Baccin 2020, Cain 2020, CellTalkDB, ConnectomeDB2025, Ding 2016, NicheNet v1, OmniPath ligrecextra, Yuzwa 2016; inferred from the human pair; stimulation; Interleukin; secreted ligand; curators' verdict: correct; PMID 27195783, 8049354, 1631559, 20856220, 26192618, 10662798, 8568232, 16212621, 17371980, 11418623, 15265897, 6164929, 7521688, 10849428, 2965306, 15563472, 21840487, 9625766, 16799562, 26755705, 19833085, 10807786, 7681595, 16477002, 10820393, 22446627, 23124025, 18758473, 8260650, 24829413, 28405498, 22224781, 8006584, 8683106, 16293754, 7512720, 15933202, 15289500, 1825141, 23180781, 7829965, 12095053, 23650441, 23331499, 19528259
Ngfr (Tumor necrosis factor receptor superfamily member 16): listed by Baccin 2020, Cain 2020, CellTalkDB, LIANA mouse consensus, NicheNet v1, OmniPath ligrecextra, Skelly 2018, Yuzwa 2016; predicted; Interleukin; secreted ligand; curators' verdict: not expressed; PMID 2487683, 3108674, 1316918
Cd53 (Leukocyte surface antigen CD53): listed by Baccin 2020, Cain 2020, LIANA mouse consensus, OmniPath ligrecextra, Skelly 2018; Interleukin; secreted ligand; curators' verdict: incorrect; PMID 7963560
Il21r (Interleukin-21 receptor): listed by NicheNet v1, Yuzwa 2016; predicted
Il2ra+Il2rb+Il2rg: listed by CellChatDB v2, LIANA mouse consensus; IL2 signalling; secreted signaling; KEGG: mmu04060
Il2rb+Il2rg: listed by CellChatDB v2, LIANA mouse consensus; IL2 signalling; secreted signaling; KEGG: mmu04060
Il20ra+Il20rb+Il2rg: listed by LIANA mouse consensus
Pik3cb (Phosphatidylinositol 4,5-bisphosphate 3-kinase catalytic subunit beta isoform): listed by NicheNet v1; predicted
Ptpn6 (Tyrosine-protein phosphatase non-receptor type 6): listed by NicheNet v1; predicted